Reaction: ATP:5-dehydro-2-deoxy-D-gluconate 6-phosphotransferase
KEGG reaction R05661

## Equation
2-Deoxy-5-keto-D-gluconic acid + ATP <=> 2-Deoxy-5-keto-D-gluconic acid 6-phosphate + ADP

## Compounds
ATP (C00002, C10H16N5O13P3)
ADP (C00008, C10H15N5O10P2)
2-Deoxy-5-keto-D-gluconic acid (C06892, C6H10O6)
2-Deoxy-5-keto-D-gluconic acid 6-phosphate (C06893, C6H11O9P)

## Substrate-product pairs
ATP / ADP (RC00002)
2-Deoxy-5-keto-D-gluconic acid / 2-Deoxy-5-keto-D-gluconic acid 6-phosphate (RC00017)

## Pathways
Inositol phosphate metabolism (map00562)
Metabolic pathways (map01100)
Microbial metabolism in diverse environments (map01120)

## Enzymes
5-dehydro-2-deoxygluconokinase (EC 2.7.1.92)

## Orthologs
5-dehydro-2-deoxygluconokinase (iolC, K03338)

## Comment
genes: iolC

## Cross-references
RHEA: 13500
